chloramphenicol biosynthesis (MetaCyc pathway; reactions matched in BKMS-react)

- aminodeoxychorismate synthase (EC 2.6.1.85) [Saccharomyces cerevisiae S288C ABZ1; Escherichia coli K-12 pabA, pabB; Arabidopsis thaliana ADCS; Bacillus subtilis subsp. subtilis str. 168 pabA, pabB]: chorismate + L-glutamine = 4-amino-4-deoxychorismate + L-glutamate
   note: two-step reaction (see R00256 + R05552); natural substrates
   ids: KEGG R01716; MetaCyc PABASYN-RXN; SABIO-RK 1828; BRENDA BR47979
- 4-amino-L-phenylalanyl-[CmlP-peptidyl-carrier-protein] 3-hydroxylase (EC 1.14.99.65): 4-amino-L-phenylalanyl-[CmlP-peptidyl-carrier-protein] + reduced acceptor + O2 = 2-(4-aminophenyl)-L-seryl-[CmlP-peptidyl-carrier-protein] + acceptor + H2O
   note: natural substrates, generic, protein
   ids: MetaCyc RXN-20196; BRENDA BR52681
- alpha-N-dichloroacetyl-p-aminophenylserinol N-oxygenase (EC 1.14.99.67): alpha-N-dichloroacetyl-p-aminophenylserinol + reduced acceptor + 2 O2 = chloramphenicol + acceptor + 2 H2O
   note: natural substrates, generic
   ids: MetaCyc RXN-20205; BRENDA BR53176
-  (EC 2.6.1); aromatic-amino-acid transaminase (EC 2.6.1.57) [Saccharomyces cerevisiae S288C ARO8, ARO9; Escherichia coli K-12 tyrB]: p-aminophenylalanine + 2-oxoglutarate = p-aminophenylpyruvate + L-glutamate
   note: natural substrates
   ids: MetaCyc RXN-20194; BRENDA BS353564
-  (EC 6.2.1): holo-[CmlP-peptidyl-carrier protein] + 4-amino-L-phenylalanine + ATP = 4-amino-L-phenylalanyl-[CmlP-peptidyl-carrier-protein] + AMP + diphosphate
   note: natural substrates, protein
   ids: MetaCyc RXN-20195
-  (EC 2.3.1): dichloroacetyl-[acp] + (1R,2R)-2-amino-1-(4-aminophenyl)propane-1,3-diol = alpha-N-dichloroacetyl-p-aminophenylserinol + H+ + soluble holo-[acyl-carrier protein]
   note: natural substrates, generic, protein
   ids: MetaCyc RXN-20204
- 4-amino-4-deoxychorismate mutase (EC 5.4.99.67): 4-amino-4-deoxychorismate = 4-amino-4-deoxyprephenate
   note: natural substrates
   ids: MetaCyc RXN-20192; BRENDA BR52951
- no enzyme assigned: 2-(4-aminophenyl)-L-seryl-[CmlP-peptidyl-carrier-protein] + NADPH + H+ = (1R,2R)-2-amino-1-(4-aminophenyl)propane-1,3-diol + holo-[CmlP-peptidyl-carrier protein] + NADP+
   note: natural substrates, protein
   ids: MetaCyc RXN-20203
- no enzyme assigned: 2-(4-aminophenyl)-L-seryl-[CmlP-peptidyl-carrier-protein] + NADH + H+ = (1R,2R)-2-amino-1-(4-aminophenyl)propane-1,3-diol + holo-[CmlP-peptidyl-carrier protein] + NAD+
   note: natural substrates, protein
   ids: MetaCyc RXN-20203_WOP
- 4-amino-4-deoxyprephenate dehydrogenase (EC 1.3.1.121): 4-amino-4-deoxyprephenate + NAD+ = 3-(4-aminophenyl)pyruvate + CO2 + NADH + H+
   note: natural substrates
   ids: MetaCyc RXN-20193; BRENDA BR52968
Gene names in square brackets are Swiss-Prot proteins with that EC number.